iEcolC_1368: Anaplerotic Reactions
Organism: Escherichia coli ATCC 8739
8 reactions and 10 genes.

1. Isocitrate lyase (ICL), EC 4.1.3.1
   Isocitrate → Glyoxylate + Succinate  (cytosol)
   Genes: EcolC_4015

2. Malate synthase (MALS), EC 2.3.3.9
   Acetyl-CoA + Glyoxylate + H2O → CoA + H+ + L-Malate  (cytosol)
   Genes: EcolC_4016 or EcolC_0725

3. Malic enzyme (NAD) (ME1), EC 1.1.1.38, 1.1.1.39
   L-Malate + NAD+ → CO2 + NADH + Pyruvate  (cytosol)
   Genes: EcolC_2178

4. Malic enzyme (NADP) (ME2), EC 1.1.1.40
   L-Malate + NADP+ → CO2 + NADPH + Pyruvate  (cytosol)
   Genes: EcolC_1214

5. Inorganic diphosphatase (PPA), EC 3.6.1.1
   H2O + Diphosphate → H+ + 2 Phosphate  (cytosol)
   Genes: EcolC_0968 or EcolC_3784 or EcolC_1174

6. Inorganic triphosphatase (PPA2), EC 3.6.1.25
   H2O + Inorganic triphosphate → H+ + Phosphate + Diphosphate  (cytosol)
   Genes: EcolC_1174 or EcolC_0968

7. Phosphoenolpyruvate carboxykinase (PPCK), EC 4.1.1.49
   ATP + Oxaloacetate → ADP + CO2 + Phosphoenolpyruvate  (cytosol)
   Genes: EcolC_0310

8. Phosphoenolpyruvate carboxylase (PPC), EC 4.1.1.31
   CO2 + H2O + Phosphoenolpyruvate → H+ + Oxaloacetate + Phosphate  (cytosol)
   Genes: EcolC_4060